Curated chemical-gene interactions, Comparative Toxicogenomics Database
Organism: Homo sapiens

Interactions in context:
- CYP3A4 protein results in increased chemical synthesis of the compound (PMID 12237780)
- Ketoconazole inhibits the reaction [CYP3A4 protein results in increased chemical synthesis of the compound] (PMID 12237780)

Effects on cell and tissue processes:
- [Ketoconazole results in decreased xenobiotic metabolic process] which results in decreased chemical synthesis of the compound, in Intestine, Large, Microsomes (PMID 12237780)

Compound: 3'-p-hydroxypaclitaxel (MeSH C102050)
